Red light signaling mediated by OPN1LW photoreceptor via G-alpha-t (transducin)_Visual perception (Human)
GO-CAM causal activity model. Organism: Homo sapiens.

Activities in causal order:
1. intracellularly cGMP-activated cation channel activity, enabled by intracellular cyclic nucleotide activated cation channel complex (made of CNGA3, CNGB3) [PMID 12815043]
   calcium(2+) (located in extracellular region) + sodium(1+) (located in extracellular region) => calcium(2+) (located in cytoplasmic side of plasma membrane) + sodium(1+) (located in cytoplasmic side of plasma membrane)
   occurs in: photoreceptor outer segment membrane (part of retinal cone cell) [GO_REF:0000024]
   part of: visual perception [PMID 10958649, PMID 11536077, PMID 15712225]
   small-molecule activator (+): 3',5'-cyclic GMP(1-)

2. G protein-coupled photoreceptor activity, enabled by OPN1LW [PMID 21314100]
   input: GNAT2 [PMID 21314100]
   occurs in: cone photoreceptor disc membrane (part of retinal cone cell) [GO_REF:0000024]
   part of: transducin-mediated opsin signaling pathway (part of absorption of visible light (part of visual perception)) [PMID 21314100]
   small-molecule activator (+): all-trans-retinal
   directly positively regulates (+) step 3 (GNAT2 G protein activity) [PMID 31097585]

3. G protein activity, enabled by GNAT2 [PMID 12077706]
   occurs in: cone photoreceptor disc membrane (part of retinal cone cell) [PMID 2534964]
   part of: transducin-mediated opsin signaling pathway (part of visual perception) [PMID 12077706]
   directly negatively regulates (-) step 4 (PDE6H enzyme inhibitor activity) [PMID 12077706]

4. enzyme inhibitor activity, enabled by PDE6H (part of membrane protein complex) [GO_REF:0000024]
   occurs in: cone photoreceptor disc membrane (part of retinal cone cell) [GO_REF:0000024]
   part of: transducin-mediated opsin signaling pathway (part of visual perception) [GO_REF:0000024]
   directly negatively regulates (-) step 5 (PDE6C 3',5'-cyclic-GMP phosphodiesterase activity)

5. 3',5'-cyclic-GMP phosphodiesterase activity, enabled by PDE6C [PMID 21127010]
   3',5'-cyclic GMP(1-) => guanosine 5'-monophosphate(2-) [PMID 21127010]
   occurs in: cone photoreceptor disc membrane (part of retinal cone cell) [GO_REF:0000024]
   part of: transducin-mediated opsin signaling pathway (part of visual perception) [PMID 21127010]

Gene products: CNGA3, CNGB3, GNAT2, OPN1LW, PDE6C, PDE6H